MNXR204130: reaction in the MetaNetX namespace

Reaction: 1-aminopropan-2-ol + adenosyl-cobyric acid + H(+) = Adenosyl cobinamide + H2O
Mass and charge balanced.
Compounds:
- 1-aminopropan-2-ol (MNXM1107675; chebi:19030), C3H9NO, charge 0, SMILES CC(O)CN
- adenosyl-cobyric acid (MNXM1560920; vmhM:adcobhex), C55H76CoN15O11, charge 0, SMILES CC1=C2N3[C@H]([C@H](CC(N)=O)[C@@]2(C)CCC(=O)[O-])[C@]2(C)[N+]4=C(C(C)=C5[N+]6=C(C=C7[N+](=C1[C@@H](CCC(N)=O)C7(C)C)[Co-2]364C[C@H]1O[C@@H](N3C=NC4=C3N=CN=C4N)[C@H](O)[C@@H]1O)[C@@H](CCC(N)=O)[C@]5(C)CC(N)=O)[C@@H](CCC(N)=O)[C@]2(C)CC(N)=O
- H(+) (MNXM1; mnx:PROTON), H, charge 1, SMILES [H+]
- Adenosyl cobinamide (MNXM1560921; vmhM:adocbi), C58H84CoN16O11, charge 1, SMILES [CH2][C@H]1O[C@@H](N2C=NC3=C(N)N=CN=C32)[C@H](O)[C@@H]1O.[Co+2].[H]/N=C(\O)C[C@H]1[C@H]2N=C(C(C)=C3N=C(C=C4N=C(C(C)=C5N[C@]2(C)[C@@](C)(C/C(O)=N/[H])[C@@H]5CC/C(O)=N\[H])[C@@](C)(C/C(O)=N/[H])[C@@H]4CCC([NH-])=O)C(C)(C)[C@@H]3CC/C(O)=N\[H])[C@]1(C)CCC(O)=NC[C@@H](C)O
- H2O (WATER; mnx:WATER), H2O, charge 0, SMILES [H]O[H]

The same reaction in each source database:
- VMH ADCOBASr: 1-Aminopropan-2-ol + adenosyl-cobyric acid => Water + Adenosyl cobinamide
